RNF11 (ring finger protein 11)
Signalling relations curated in SPIKE. Organism: Homo sapiens.

- Interacts with: SMURF1 (Y2H) [PMID 15231748]; TNIP1 (IP) [PMID 15231748, 16713569]; STAM2 (IP) [PMID 15231748, 16713569]; UBQLN4 (IP) [PMID 15231748, 16713569]; POLI (IP) [PMID 15231748, 16189514]; ERCC6 (Y2H) [PMID 15231748]; UBE2D4 (IP) [PMID 15231748, 16189514, 19549727]; ZFYVE9 (IP) [PMID 15231748, 16189514]; SNRNP70 (Y2H) [PMID 15231748]; UBE2L6 (Y2H) [PMID 19549727]; RNF216 (Y2H) [PMID 15231748]; TNFAIP3 (Y2H) [PMID 15231748, 20599425]; EPS15 (Y2H) [PMID 14755250, 17145710]; EPN1 (Y2H) [PMID 15231748]; SMURF2 (Y2H) [PMID 15231748, 17145710]; DCUN1D1 (Y2H) [PMID 15231748]; CCDC127 (Y2H) [PMID 15231748]; NEDD4 (Y2H) [PMID 15231748]; UBE2E3 (Y2H) [PMID 19549727]; EPN3 (IP) [PMID 15231748, 16189514]; QARS1 (IP) [PMID 15231748, 16189514]; UBC (IP) [PMID 15231748, 16189514]; UBB (IP) [PMID 16189514]; UBA52 (Y2H) [PMID 15231748]; UBE2D1 (Y2H) [PMID 19549727]
- Interacts with: UBE2D2 (Y2H) [PMID 15231748, 19549727]; UBE2D3 (Y2H) [PMID 19549727]; UBE2E1 (Y2H) [PMID 19549727]; UBE2N (Y2H) [PMID 15231748]; RNF168 (Y2H) [PMID 15231748]; RPS27A (IP) [PMID 14755250, 15231748, 16189514]; NEDD4L (IP) [PMID 15231748, 16189514]; USP5 (IP) [PMID 15231748, 16189514]; CALCOCO2 (Y2H) [PMID 15231748]; GGA1 (Y2H) [PMID 15231748]; ASCC2 (Y2H) [PMID 15231748]; AUP1 (Y2H) [PMID 15231748]; UBQLN2 (IP) [PMID 15231748, 16713569]; ZFYVE16 (IP) [PMID 15231748, 16189514]; MYO6 (Y2H) [PMID 15231748]; ZNF350 (Y2H) [PMID 14755250]; ANKRD13A (Y2H) [PMID 15231748]; RABGEF1 (IP) [PMID 15231748, 16189514]; ZMYND10 (Y2H) [PMID 19549727]; WWP2 (IP) [PMID 15231748, 16713569]; WWP1 (IP) [PMID 15231748, 16713569]; STAMBP (Y2H) [PMID 14755250, 17145710]; GGA3 (Y2H) [PMID 15231748]; CBLB (IP) [PMID 15231748, 16189514]; OPTN (IP) [PMID 15231748, 16189514]
- Interacts with: PDCD6IP (IP) [PMID 15231748, 16189514]; IKBKG (IP) [PMID 15231748, 16189514]; PTPRC (Y2H) [PMID 15231748]; TAX1BP1 (Y2H) [PMID 15231748]